Text mining of the figure suggests these Homo sapiens genes: ACE2, PLG, VWF, TF, TFPI
Text mining of the figure suggests these Mus musculus genes: Ace2, Plg, Vwf, lla, Tfpi

Caption: Schematic representation of (A) the normal coagulation cascade triggered by an injury to the endothelial cells and (B) the hypercoagulability state related to SARS-CoV-2 infection. Generally, with an injury to the endothelial cell, the first response is platelet aggregation, followed by the activation of both the extrinsic and intrinsic pathways that lead to the generation of factor Xa and common pathway initiation. The product of the secondary coagulation cascade is a fibrin clot which will enhance platelet aggregates. ADPase and tissue factor (TF) pathway inhibitors (TFPI), as well as plasminogen, act as regulatory anticoagulants. The extrinsic and common pathways are initiated due to the increased TF and von Willebrand factor (VWF) in response to inflammatory cytokines such as interleukin (IL)-6 and the expression of TF by mononuclear cells in response to IL-6, which is elevated in SARS-CoV-2 infection. TFPI and ADPase are inhibited by the cytokines as well.
Paper: SARS-CoV-2 and Acute Cerebrovascular Events: An Overview. Mehdi Ghasemi, et al. J Clin Med. 2021 Aug;10(15):3349. PMC8348889, F1
Pathway figure: SARS-CoV-2 and Acute Cerebrovascular Events: An Overview
